Adrbk1 (G protein-coupled receptor kinase 2)
Mus musculus, PhosphoSitePlus kinase-substrate dataset

Notation: residue and position, then seven residues on each side, with modifiable residues in lower case

Substrates (9):
- Adrb2 (adrenergic receptor, beta 2): S355 KTYGNGYssNSNGRT (in vivo); S356 TYGNGYssNSNGRTD (in vivo)
- Irs1 (insulin receptor substrate 1): S612 DDGyMPMsPGVAPVP (in vivo); S635 yMPMsPKsVsAPQQI (in vivo)
- Nedd4 (neural precursor cell expressed, developmentally down-regulated 4): T470 PPGWEERtHTDGRVF in WW (in vitro, cow kinase)
- Oprd1 (opioid receptor, delta 1): S363 RVtACtPsDGPGGGA (in vivo, cow kinase); T358 AttRERVtACtPsDG (in vivo, cow kinase)
- Oprk1 (opioid receptor, kappa 1): T357 MRMERQstNRVRNtV (in vivo); S356 KMRMERQstNRVRNt (in vivo)
- Oprm1 (opioid receptor, mu 1): T376 NtREHPstANtVDRT (in vivo); T370 sARIRQNtREHPstA (in vivo); S375 QNtREHPstANtVDR (in vivo); T379 EHPstANtVDRTNHQ (in vivo)
- Pde6g (phosphodiesterase 6G, cGMP-specific, rod, gamma): T62 PGMEGLGtDITVICP in PDE6_gamma (in vitro)
- Per2 (period circadian clock 2): S545 sVAEMQssPPAQVKA (in vivo)
- Smo (smoothened, frizzled class receptor): T597 ELSFsMHtVsHDGPV (in vivo); S642 AILPQDVsVtPVAtP (in vivo); S599 SFsMHtVsHDGPVAG (in vivo); S560 WCRLTGHsDDEPKRI (in vivo); S594 PGQELSFsMHtVsHD (in vivo); T644 LPQDVsVtPVAtPVP (in vivo); T648 VsVtPVAtPVPPEEQ (in vivo)
